# acetylornithine deacetylase
EC 3.5.1.16
Class: Hydrolases > Acting on carbon-nitrogen bonds, other than peptide bonds > In linear amides
Systematic name: N2-acetyl-L-ornithine amidohydrolase
Also called: acetylornithinase; N-acetylornithinase; 2-N-acetyl-L-ornithine amidohydrolase

[Reaction]
- N2-acetyl-L-ornithine + H2O = acetate + L-ornithine

[Reactions in KEGG]
- N-Acetylornithine + H2O <=> Acetate + L-Ornithine (R00669)
- N-Acetyl-L-citrulline + H2O <=> Acetate + L-Citrulline (R09107)

[Substrates]
- N2-acetyl-L-ornithine; H2O

[Products]
- acetate; L-ornithine

[Pathways]
- Arginine biosynthesis (map00220)
- Metabolic pathways (map01100)
- Biosynthesis of secondary metabolites (map01110)

[Comment]
- Also hydrolyses N-acetylmethionine.

[Orthologs]
- acetylornithine deacetylase (argE, K01438): Arabidopsis AT4G17830; E. coli argE

[History]
- EC 3.5.1.16 created 1965

[References]
- Vogel HJ. Path of Ornithine Synthesis in Escherichia Coli. Proc Natl Acad Sci U S A 39:578-83 (1953) PMID:16589307
- VOGEL HJ and BONNER DM. Acetylornithinase of Escherichia coli:  partial purification and some properties. J Biol Chem 218:97-106 (1956) PMID:13278318
